Causal activity model. Organism: Danio rerio.

1. activity of samd7 [PMID 39531499]
   is causally upstream of or within regulation of photoreceptor cell differentiation [PMID 39531499]

Gene products: samd7

Model: Photoreceptor differentiation enabled by samd7 Drer